IMP biosynthesis via de novo pathway in Streptococcus pyogenes serotype M49 (strain NZ131)

Class: Purine metabolism

Sub-pathway: 5-amino-1-(5-phospho-D-ribosyl)imidazole from N(2)-formyl-N(1)-(5-phospho-D-ribosyl)glycinamide
Step 2 of 2: Phosphoribosylformylglycinamidine cyclo-ligase, gene purM (Spy49_0023), UniProt B5XJ18, EC 6.3.3.1
  2-formamido-N(1)-(5-O-phospho-beta-D-ribosyl)acetamidine + ATP = 5-amino-1-(5-phospho-beta-D-ribosyl)imidazole + ADP + phosphate + H(+) [RHEA:23032]
  Location: Cytoplasm
  Evidence for the pathway: by sequence model

Sub-pathway: 5-formamido-1-(5-phospho-D-ribosyl)imidazole-4-carboxamide from 5-amino-1-(5-phospho-D-ribosyl)imidazole-4-carboxamide (10-formyl THF route)
Step 1 of 1: Bifunctional purine biosynthesis protein PurH, gene purH (Spy49_0025), UniProt B5XJ20, EC 2.1.2.3, 3.5.4.10
  (6R)-10-formyltetrahydrofolate + 5-amino-1-(5-phospho-beta-D-ribosyl)imidazole-4-carboxamide = 5-formamido-1-(5-phospho-D-ribosyl)imidazole-4-carboxamide + (6S)-5,6,7,8-tetrahydrofolate [RHEA:22192]
  IMP + H2O = 5-formamido-1-(5-phospho-D-ribosyl)imidazole-4-carboxamide [RHEA:18445]
  Evidence for the pathway: by sequence model

Sub-pathway: IMP from 5-formamido-1-(5-phospho-D-ribosyl)imidazole-4-carboxamide
Step 1 of 1: Bifunctional purine biosynthesis protein PurH, gene purH (Spy49_0025), UniProt B5XJ20, EC 2.1.2.3, 3.5.4.10
  (6R)-10-formyltetrahydrofolate + 5-amino-1-(5-phospho-beta-D-ribosyl)imidazole-4-carboxamide = 5-formamido-1-(5-phospho-D-ribosyl)imidazole-4-carboxamide + (6S)-5,6,7,8-tetrahydrofolate [RHEA:22192]
  IMP + H2O = 5-formamido-1-(5-phospho-D-ribosyl)imidazole-4-carboxamide [RHEA:18445]
  Evidence for the pathway: by sequence model
